WZ4003
Homo sapiens, Comparative Toxicogenomics Database, MeSH C586755

WZ4003 results in decreased activity of protein:
- NUAK1, NUAK2 (PMID 24171924)

Interactions in context:
- WZ4003 inhibits the reaction [ADIPOQ protein results in increased expression of CXCL1 protein] (PMID 28176455)
- WZ4003 inhibits the reaction [ADIPOQ protein results in increased expression of CXCL8 protein] (PMID 28176455)
- NUAK1 protein mutant form results in decreased susceptibility to WZ4003 (PMID 24171924)
- WZ4003 inhibits the reaction [NUAK1 protein results in increased phosphorylation of and results in increased activity of PLK1 protein] (PMID 24785407)
- WZ4003 inhibits the reaction [NUAK1 protein results in increased phosphorylation of PPP1R12A protein] (PMID 24171924)

Effects on cell and tissue processes:
- WZ4003 inhibits the reaction [[ADIPOQ protein results in increased expression of CXCL1 protein] which results in increased cell chemotaxis], in Jaw, Bone Marrow, Mesenchymal Stem Cells (PMID 28176455)
- WZ4003 inhibits the reaction [[ADIPOQ protein results in increased expression of CXCL8 protein] which results in increased cell chemotaxis], in Jaw, Bone Marrow, Mesenchymal Stem Cells (PMID 28176455)
- WZ4003 results in decreased cell population proliferation, in Bone and Bones, Cell Line, Tumor (PMID 24785407)
- WZ4003 results in decreased mitotic cell cycle process, in Bone and Bones, Cell Line, Tumor (PMID 24785407)
- WZ4003 results in decreased mitotic S phase, in Bone and Bones, Cell Line, Tumor (PMID 24785407)
